Organism: Clostridium kluyveri (strain NBRC 12016)

Regulator: Arginine repressor, gene argR (CKR_1131), UniProt B9E107
  Location: Cytoplasm
  Function: Regulates arginine biosynthesis genes.

Sub-pathway: L-arginine from L-ornithine and carbamoyl phosphate
Step 2 of 3: Argininosuccinate synthase, gene argG (CKR_0885), UniProt B9E0B1, EC 6.3.4.5
  L-citrulline + L-aspartate + ATP = 2-(N(omega)-L-arginino)succinate + AMP + diphosphate + H(+) [RHEA:10932]
  Location: Cytoplasm
  Evidence for the pathway: by sequence model
Step 3 of 3: Argininosuccinate lyase, gene argH (CKR_0886), UniProt B9E0B2, EC 4.3.2.1
  2-(N(omega)-L-arginino)succinate = fumarate + L-arginine [RHEA:24020]
  Location: Cytoplasm
  Evidence for the pathway: by sequence model

Sub-pathway: N(2)-acetyl-L-ornithine from L-glutamate
Step 2 of 4: Acetylglutamate kinase, gene argB (CKR_1446), UniProt B9E1X2, EC 2.7.2.8
  N-acetyl-L-glutamate + ATP = N-acetyl-L-glutamyl 5-phosphate + ADP [RHEA:14629]
  Location: Cytoplasm
  Evidence for the pathway: by sequence model
Step 3 of 4: N-acetyl-gamma-glutamyl-phosphate reductase, gene argC (CKR_1444), UniProt B9E1X0, EC 1.2.1.38
  N-acetyl-L-glutamate 5-semialdehyde + phosphate + NADP(+) = N-acetyl-L-glutamyl 5-phosphate + NADPH + H(+) [RHEA:21588]
  Location: Cytoplasm
  Evidence for the pathway: by sequence model

Pathway: L-arginine biosynthesis (amino-acid biosynthesis) in Clostridium kluyveri (strain NBRC 12016).
